Organism: Escherichia coli K-12 MG1655
EC: 3.1.2.12
Location: Cytoplasmic
General function: Involved in carboxylesterase activity
Specific function: Serine hydrolase involved in the detoxification of formaldehyde. Hydrolyzes S-formylglutathione to glutathione and formate. Shows also esterase activity against alpha-naphthyl acetate, lactoylglutathione, palmitoyl-CoA and several pNP-esters of short chain fatty acids

Pathways
Methane metabolism (ec00680); Microbial metabolism in diverse environments (ec01120)

Metabolites
Formic acid; Glutathione; Hydrogen ion; S-Formylglutathione; Water

Gene Ontology
Component: cytoplasmic membrane-bounded vesicle; cytoplasmic vesicle; organelle; vesicle
Function: carboxylesterase activity; catalytic activity; hydrolase activity; hydrolase activity, acting on ester bonds; S-formylglutathione hydrolase activity; thiolester hydrolase activity

References
PMID 9278503, PMID 16567800, PMID 16738553, PMID 15808744

Protein: S-formylglutathione hydrolase yeiG (yeiG, b2154, UniProt P33018); also called FGH